A compound

Properties:
* Formula: C2HCl5
* Exact mass: 199.8521
* Mol weight: 202.29

Name of this compound: Pentachloroethane
KEGG compound C19496
Also called: 1,1,1,2,2-Pentachloro-ethane

Cross-references:
* CAS: 76-01-7
* PubChem: 124490168
